RGS19: pathway-derived functional interactions
Reactome functional interaction network. Organism: Homo sapiens.

- RGS19 acts on [activation, same complex, shared input] GNA11, GNA14, GNA15, GNAI1, GNAI2, GNAI3, GNAQ, GNAT3.
- RGS19 is acted on by [activation] DNM1, DYNLT1.
- RGS19 is functionally linked, without direction, to [same complex, shared input] GIPC1, NGF, NTRK1.